CTP biosynthesis via salvage pathway in Xenopus tropicalis (Western clawed frog) (Silurana tropicalis)

Class: Pyrimidine metabolism

Sub-pathway: CTP from cytidine
Step 1 of 3: Uridine-cytidine kinase 2, gene uck2, UniProt B1H116, EC 2.7.1.48
  uridine + ATP = UMP + ADP + H(+) [RHEA:16825]
  cytidine + ATP = CMP + ADP + H(+) [RHEA:24674]
  Evidence for the pathway: by similarity
